2-cyanoethylene oxide
Mus musculus, Comparative Toxicogenomics Database, MeSH C033154

Interactions in context:
- [CYP2E1 protein results in increased metabolism of Acrylonitrile] which results in increased chemical synthesis of 2-cyanoethylene oxide (PMID 32529832)
